Candidate Homo sapiens genes, from OCR of the figure and alias matching: SRC, APP, APMAP, CASP9, BAD, NOS3, PTGS2, PRKCA, PRKCB, SPHK1, SPHK2

Caption: Schematic diagram of mRNA-miRNA interactions associated with the vascular endothelial growth factor (VEGF) signaling pathway. The network is built based on the VEGF signaling pathway map (hsa04370) from the Kyoto Encyclopedia of Genes and Genomes (KEGG), identified by enrichment analysis of miRNA targets. The genes are represented by circles and miRNAs are by squares (whole plasma), triangles (EV) and diamonds (EV-depleted plasma). The identity of genes and miRNAs involved in the process are indicated. The miRNA concentration changes in MMD patients are reflected by either red- (increased concentration in MMD) or green- (decreased concentration in MMD) filled shapes. The miRNA–mRNA interactions are based on validated gene targets from miRTarBase and indicated by light blue lines.
Paper: The Impact of Moyamoya Disease and RNF213 Mutations on the Spectrum of Plasma Protein and MicroRNA. Ming-Jen Lee, et al. J Clin Med. 2019 Oct;8(10):1648. PMC6832561, Figure 3
Pathway figure: MRNA-miRNA interactions associated with the vascular endothelial growth factor (VEGF) signaling pathway
